SP7 (Sp7 transcription factor)
Homo sapiens, OmniPath curated transcription factor targets

Targets, with the resources that list them (2):
- COL11A2 (collagen type XI alpha 2 chain): CollecTRI, DoRothEA, ExTRI, GEREDB, TRRUST; PMID 16734381
- COL1A1 (collagen type I alpha 1 chain): CollecTRI, DoRothEA, ExTRI, GEREDB, GOA, HTRI, HTRIdb, NTNU.Curated; PMID 16041384, 19429913, 23159876, 24404380
